Organism: Mus musculus

Receptors in cell-cell communication lists:
Lag3 (Lymphocyte activation gene 3 protein): listed by ConnectomeDB2025, LIANA mouse consensus; PMID 24769443
Tyrobp (TYRO protein tyrosine kinase-binding protein): listed by CellTalkDB, ConnectomeDB2025; inferred from the human pair; PMID 26943817

Ligand: Clec4g
Protein name: C-type lectin domain family 4 member G